Type: synthetic organic

Targets:
- M1 receptor [CHRM1] (allosteric modulator, agonist; pEC50 5.4; human; PMID 29701957)
- M1 receptor [CHRM1] (allosteric modulator, positive; pEC50 6.5; human; PMID 29701957, 29754948)

Ligand: VU0486846